Organism: Homo sapiens

Regulation collected from pathway and interaction resources:
- GSK3A (Glycogen synthase kinase-3 alpha) activates [this gene product] [CA1, Cui2007, Wang; PMID 6090457, 6091765]
- CSNK1G1 (Casein kinase I isoform gamma-1) activates [this gene product] [CA1, Cui2007, Wang; PMID 6090457]
- Signalling regulators without a cited paper, each inhibits [this gene product]: IL4 [Wang]
- FOSB+JUN complex induces transcription of [this gene product] [ExTRI, NTNU.Curated; PMID 22334683, 9037208]
- FOSB+JUNB complex induces transcription of [this gene product] [ExTRI, NTNU.Curated; PMID 22334683, 9037208]
- FOSB+JUND complex induces transcription of [this gene product] [ExTRI, NTNU.Curated; PMID 22334683, 9037208]
- FOSL1+JUN complex induces transcription of [this gene product] [ExTRI, NTNU.Curated; PMID 22334683, 9037208]
- FOSL1+JUNB complex induces transcription of [this gene product] [ExTRI, NTNU.Curated; PMID 22334683, 9037208]
- FOSL1+JUND complex induces transcription of [this gene product] [ExTRI, NTNU.Curated; PMID 22334683, 9037208]
- FOSL2+JUN complex induces transcription of [this gene product] [ExTRI, NTNU.Curated; PMID 22334683, 9037208]
- FOSL2+JUNB complex induces transcription of [this gene product] [ExTRI, NTNU.Curated; PMID 22334683, 9037208]
- FOSL2+JUND complex induces transcription of [this gene product] [ExTRI, NTNU.Curated; PMID 22334683, 9037208]
- FOS+JUN complex induces transcription of [this gene product] [ExTRI, NTNU.Curated; PMID 22334683, 9037208]
- FOS+JUNB complex induces transcription of [this gene product] [ExTRI, NTNU.Curated; PMID 22334683, 9037208]
- FOS+JUND complex induces transcription of [this gene product] [ExTRI, NTNU.Curated; PMID 22334683, 9037208]
- JUN (Transcription factor Jun) induces transcription of [this gene product] [ExTRI, JASPAR, NTNU.Curated, RegNetwork, TRED, DoRothEA confidence C; PMID 22334683, 9037208]
- JUN complex induces transcription of [this gene product] [ExTRI, NTNU.Curated; PMID 22334683, 9037208]
- JUNB complex induces transcription of [this gene product] [ExTRI, NTNU.Curated; PMID 22334683, 9037208]
- JUNB+JUND complex induces transcription of [this gene product] [ExTRI, NTNU.Curated; PMID 22334683, 9037208]
- JUND complex induces transcription of [this gene product] [ExTRI, NTNU.Curated; PMID 22334683, 9037208]
- JUN+JUNB complex induces transcription of [this gene product] [ExTRI, NTNU.Curated; PMID 22334683, 9037208]
- JUN+JUND complex induces transcription of [this gene product] [ExTRI, NTNU.Curated; PMID 22334683, 9037208]
- FOS (Protein c-Fos) induces transcription of [this gene product] [ExTRI, NTNU.Curated; PMID 22334683]
- FOSB (Protein FosB) induces transcription of [this gene product] [ExTRI, NTNU.Curated; PMID 22334683]
- FOXO1 (Forkhead box protein O1) induces transcription of [this gene product] [Pavlidis2021; PMID 25918228]
- ZFP36 (mRNA decay activator protein ZFP36) regulates transcription of [this gene product] [TRRUST; PMID 12578825]
- Binding partners, no direction known: IRF3 [HPRD, SPIKE; PMID 12883638, 16189514]; PRPF8 [HPRD, Lit-BM-17; PMID 15346200]; PSMB1 [BioGRID, HPRD; PMID 14732874]; RB1 [HPRD, SPIKE; PMID 12944478, 16189514]; [this gene product] [HINT, HPRD; PMID 11546761, 12682008, 16214170]

Intercellular roles and location: ecm, ecm regulator, extracellular, intracellular, secreted, transmembrane

Target: SERPINB2
Identifier: P05120
Protein name: Plasminogen activator inhibitor 2